Biotin biosynthesis in Salmonella paratyphi A (strain AKU_12601)

Class: Cofactor biosynthesis

Member: 8-amino-7-oxononanoate synthase, gene bioF (SSPA1825), UniProt B5BC30, EC 2.3.1.47
  6-carboxyhexanoyl-[ACP] + L-alanine + H(+) = (8S)-8-amino-7-oxononanoate + holo-[ACP] + CO2 [RHEA:42288]
  Cofactors: pyridoxal 5'-phosphate
  Function: Catalyzes the decarboxylative condensation of pimeloyl-[acyl-carrier protein] and L-alanine to produce 8-amino-7-oxononanoate (AON), [acyl-carrier protein], and carbon dioxide.
  Evidence for the pathway: by sequence model
Member: Pimeloyl-[acyl-carrier protein] methyl ester esterase, gene bioH (SSPA3149), UniProt B5BHG7, EC 3.1.1.85
  6-carboxyhexanoyl-[ACP] methyl ester + H2O = 6-carboxyhexanoyl-[ACP] + methanol + H(+) [RHEA:42700]
  Location: Cytoplasm
  Evidence for the pathway: by sequence model

Sub-pathway: biotin from 7,8-diaminononanoate
Step 2 of 2: Biotin synthase, gene bioB (SSPA1826), UniProt B5BC31, EC 2.8.1.6
  (4R,5S)-dethiobiotin + (sulfur carrier)-SH + 2 reduced [2Fe-2S]-[ferredoxin] + 2 S-adenosyl-L-methionine = (sulfur carrier)-H + biotin + 2 5'-deoxyadenosine + 2 L-methionine + 2 oxidized [2Fe-2S]-[ferredoxin] [RHEA:22060]
  Cofactors: [4Fe-4S] cluster, [2Fe-2S] cluster
  Evidence for the pathway: by sequence model
